a 2,3-saturated acyl-CoA + A = a 2,3-dehydroacyl-CoA + AH2
Rhea reaction RHEA:48608

Left side:
- a 2,3-saturated acyl-CoA [3-substituted propionyl-CoA(4−)]: CHEBI:65111; formula C24H35N7O17P3SR, charge -4; SMILES [1*]CCC(=O)SCCNC(=O)CCNC(=O)[C@H](O)C(C)(C)COP(=O)([O-])OP(=O)([O-])OC[C@H]1O[C@@H](n2cnc3c(N)ncnc32)[C@H](O)[C@@H]1OP(=O)([O-])[O-]
- A [hydrogen acceptor]: CHEBI:13193; formula R, charge 0; SMILES *
Right side:
- a 2,3-dehydroacyl-CoA [2,3-dehydroacyl-CoA(4−)]: CHEBI:60015; formula C24H33N7O17P3SR, charge -4; SMILES *C=CC(=O)SCCNC(=O)CCNC(=O)[C@H](O)C(C)(C)COP(=O)([O-])OP(=O)([O-])OC[C@H]1O[C@@H](n2cnc3c(N)ncnc32)[C@H](O)[C@@H]1OP(=O)([O-])[O-]
- AH2 [hydrogen donor]: CHEBI:17499; formula H2R, charge 0; SMILES [H]*[H]
Reaction SMILES (left to right): [1*]CCC(=O)SCCNC(=O)CCNC(=O)[C@H](O)C(C)(C)COP(=O)([O-])OP(=O)([O-])OC[C@H]1O[C@@H](N2C=NC3=C2N=CN=C3N)[C@H](O)[C@@H]1OP(=O)([O-])[O-].*>>*C=CC(=O)SCCNC(=O)CCNC(=O)[C@H](O)C(C)(C)COP(=O)([O-])OP(=O)([O-])OC[C@H]1O[C@@H](N2C=NC3=C2N=CN=C3N)[C@H](O)[C@@H]1OP(=O)([O-])[O-].[H]*[H]
Status: approved, chemically balanced.
General form of 2 reaction(s):
- a 2,3-saturated acyl-CoA + NADP(+) = a 2,3-dehydroacyl-CoA + NADPH + H(+) (RHEA:22460)
- a 2,3-saturated acyl-CoA + oxidized [electron-transfer flavoprotein] + H(+) = a (2E)-enoyl-CoA + reduced [electron-transfer flavoprotein] (RHEA:44704)

Enzymes curated in Swiss-Prot (19 proteins, 9 organisms):
- Mycobacterium tuberculosis (strain ATCC 25618 / H37Rv): fadE2, Probable acyl-CoA dehydrogenase FadE2 (P96831; curator inference); fadE10, Probable acyl-CoA dehydrogenase FadE10 (P9WQF7); fadE25, Probable acyl-CoA dehydrogenase FadE25 (P9WQG1); fadE12, Acyl-CoA dehydrogenase FadE12 (P9WQG3; experimental; PMID:9535763)
- Arabidopsis thaliana (Mouse-ear cress): IBR3, Probable acyl-CoA dehydrogenase IBR3 (Q8RWZ3; curator inference)
- Bacillus subtilis (strain 168): fadE, Probable acyl-CoA dehydrogenase (O32176); yngJ, Probable acyl-CoA dehydrogenase YngJ (O34421); mmgC, Acyl-CoA dehydrogenase (P45857); acdA, Acyl-CoA dehydrogenase (P45867)
- Escherichia coli (strain K12): ydiO, Probable acyl-CoA dehydrogenase YdiO (P0A9U8)
- Escherichia coli O157:H7: ydiO, Probable acyl-CoA dehydrogenase YdiO (P0A9V0)
- Escherichia coli O6:H1 (strain CFT073 / ATCC 700928 / UPEC): ydiO, Probable acyl-CoA dehydrogenase YdiO (P0A9U9)
- Mycobacterium bovis (strain ATCC BAA-935 / AF2122/97): fadE25, Probable acyl-CoA dehydrogenase fadE25 (P63428); fadE10, Probable acyl-CoA dehydrogenase FadE10 (P63430); fadE12, Acyl-CoA dehydrogenase fadE12 (Q7U0Y2)
- Mycobacterium leprae (strain TN): fadE25, Probable acyl-CoA dehydrogenase fadE25 (P46703)
- Mycobacterium tuberculosis (strain CDC 1551 / Oshkosh): fadE10, Probable acyl-CoA dehydrogenase FadE10 (P9WQF6); fadE25, Probable acyl-CoA dehydrogenase fadE25 (P9WQG0); fadE12, Acyl-CoA dehydrogenase fadE12 (P9WQG2)
